MNXR191774: reaction in the MetaNetX namespace

Reaction: iron(III) dicitrate (MNXM1107802) [side 1] = iron(III) dicitrate (MNXM1107802) [side 2]
Mass and charge balanced. Transport between compartments.

The same reaction in each source database:
- MetaCyc RXN0-2261: iron(III) dicitrate [outside] => iron(III) dicitrate [inside]
